Organism: Bacteroides thetaiotaomicron VPI-5482
Source: RegPrecise 3
Regulator type: RNA regulatory element
Size: 22 genes in 6 operons
Method: comparative genomics reconstruction; positions are relative to the first gene's start codon

Regulated operons:
- nrdD-nrdG. Element: TCTTTGTATCCGATT... at -214 (score 94.8). Genes: nrdD (BT1998): Ribonucleotide reductase of class III (anaerobic), large subunit (EC 1.17.4.2); nrdG (BT1999): Ribonucleotide reductase of class III (anaerobic), activating protein (EC 1.97.1.4).
- btuB1-BT1490-BT1491. Element: TATCTTTGTCGCGCA... at -387 (score 104.2). Genes: btuB1 (BT1489): Outer membrane vitamin B12 receptor BtuB; BT1490: Hypothetical protein; BT1491: Hypothetical protein.
- pccC-pccA-pccB. Element: TCTTTGCCCCCCGAA... at -341 (score 86.5). Genes: pccC (BT1915): Biotin carboxylase of propionyl-CoA carboxylase (EC 6.3.4.14); pccA (BT1916): Biotin carboxyl carrier protein of propionyl-CoA carboxylase; pccB (BT1917): Propionyl-CoA carboxylase beta chain (EC 6.4.1.3).
- BT1957-BT1956-BT1955-BT1954-btuB2-btuF2-btuC2-btuD2-BT1949. Element: AATTTTGCAGTCGGG... at -348 (score 110). Genes: BT1957: Hypothetical protein; BT1956: Putative cell surface protein; BT1955: Putative cell wall biogenesis protein secretory protein; BT1954: Putative surface layer protein secretory protein; btuB2 (BT1953): Outer membrane vitamin B12 receptor BtuB; btuF2 (BT1952): Vitamin B12 ABC transporter, B12-binding component BtuF1; btuC2 (BT1951): Vitamin B12 ABC transporter, permease component BtuC1; btuD2 (BT1950): Vitamin B12 ABC transporter, ATPase component; BT1949: Hypothetical protein.
- BT2095-btuB2. Element: AGTATCTTTGCACCT... at -394 (score 97.5). Genes: BT2095: Putative surface layer protein secretory protein; btuB2 (BT2094): Outer membrane vitamin B12 receptor BtuB.
- BT1486-BT1487-BT1488. Element: ATCTTTGTCCCCGCA... at -286 (score 102.6). Genes: BT1486: Hypothetical protein; BT1487: Hypothetical protein; BT1488: Putative cell surface protein.

Regulon: Cobalamin regulon
Biological process: Cobalamin biosynthesis
Effector: Adenosylcobalamin
Regulator family: RF00174
Regulog: Cobalamin - Bacteroidaceae
